Reaction: acetyl-CoA + Acetyldithio-CoA = 3-Oxobutanoyldithio-CoA + CoA
Not balanced or not checked.

The same reaction in each source database:
- SABIO-RK: Acetyl-CoA + Acetyldithio-CoA = Coenzyme A + 3-Oxobutanoyldithio-CoA

Names: acetyl-CoA C-acyltransferase
EC numbers: 2.3.1.16 (acetyl-CoA C-acyltransferase)
Source identifiers: SABIO-RK 12459
MetaNetX MNXR131348
